Smad6 (SMAD family member 6)
Mus musculus, TRRUST v2

Content: regulatory links found by sentence-based text mining and checked by hand

Repressed targets (3):
- Id1 (inhibitor of DNA binding 1, HLH protein): PMID 14645520
- Runx1 (runt related transcription factor 1): PMID 17213321
- Col1a2 (collagen, type I, alpha 2): PMID 15498344

Targets, direction not stated (2):
- Cdk6 (cyclin dependent kinase 6): PMID 15254224
- Map3k7 (mitogen-activated protein kinase kinase kinase 7): PMID 10748100
